MNXR196483: t-plasminogen activator

Reaction: a plasminogen (MNXM1566574) + H2O (WATER) = a plasmin (MNXM9031)
Not balanced or not checked.
Compounds:
- a plasminogen (MNXM1566574; metacycM:Plasminogens)
- H2O (WATER; mnx:WATER), H2O, charge 0, SMILES [H]O[H]
- a plasmin (MNXM9031; metacycM:Plasmins)
EC numbers: 3.4.21.68 (t-plasminogen activator); 3.4.21.73 (u-plasminogen activator)

The same reaction in each source database:
- MetaCyc 3.4.21.68-RXN: H2O + a plasminogen => a plasmin
- MetaCyc 3.4.21.73-RXN: H2O + a plasminogen => a plasmin
